stearate biosynthesis II (bacteria and plants)

Organism: Arabidopsis thaliana
Source: AraCyc PMN 17

Reaction steps:
1. a palmitoyl-[acp] + a malonyl-[acp] + H+ => a 3-oxooctadecanoyl-[acp] + CO2 + a soluble [acyl-carrier protein] (EC 2.3.1.41; RXN-9632)
   no enzyme is linked to this step in the database
2. a 3-oxooctadecanoyl-[acp] + NADPH + H+ => a (3R)-3-hydroxyoctadecanoyl-[acp] + NADP+ (EC 1.1.1.100; RXN-9633)
   enzyme: (R)-3-hydroxystearoyl-[acyl-carrier-protein]:NADP+ oxidoreductase, encoded by AT1G24360.1
3. a (3R)-3-hydroxyoctadecanoyl-[acp] => a (2E)-octadec-2-enoyl-[acp] + H2O (EC 4.2.1.59; RXN-9634)
   no enzyme is linked to this step in the database
4. a (2E)-octadec-2-enoyl-[acp] + NADH + H+ => a stearoyl-[acp] + NAD+ (EC 1.3.1.9; RXN-9635)
   no enzyme is linked to this step in the database
5. a stearoyl-[acp] + H2O => stearate + a soluble [acyl-carrier protein] + H+ (EC 3.1.2.14; RXN-9548)
   no enzyme is linked to this step in the database
6. stearate + coenzyme A + ATP => stearoyl-CoA + AMP + pyrophosphate (EC 6.2.1.3; RXN-16380)
   no enzyme is linked to this step in the database

Genes (29): AT1G24360, FAB1, AT1G63380, AT3G55310, AT3G46170, AT3G55290, AT1G10310, AT2G17845, AT1G62610, AT5G10160, AT2G22230, MOD1, AT5G64250, AT2G47245, AAE13, ACOS5, LACS7, LACS4, AT4G11030, LACS1, LACS8, LACS3, LACS2, LACS9, LACS6, AAE1, AAE11, AAE7, AT3G06460

Identifier: PWY-5989
Pathway class: Stearate Biosynthesis
Part of: superpathway of fatty acid biosynthesis II (plant)
Linked pathways: a palmitoyl-[acp] -> palmitate biosynthesis II (type II fatty acid synthase); a stearoyl-[acp] -> oleate biosynthesis I (plants)
References: PMID 18506098, 16477801, 4831331, 7734968, 14973169, 8652653

Summary:
Supporting evidence for this pathway in Arabidopsis thaliana col: This pathway is on the list of Common Viridiplantae Pathways (CVP) generated for the COMET project, which includes pathways that are thought to be present in all or most Viridiplantae species including algae. All UPP pathways are automatically imported into databases regardless of Pathologic predictions. Summary from MetaCyc: Stearate is a saturated fatty acid that occurs in many animal and vegetable fats and oils. It is an important constituent of milk fats, lard, and cocoa and shea butters. Stearate was first described by Michel Eugene Chevreul in 1823, and its name comes from Greek for "hard fat", reflecting the fact that stearate forms a waxy solid [PMID 16477801]. De novo plant fatty acid synthesis occurs primarily in plastids and chloroplasts (it was shown that at least in Arabidopsis fatty acid synthesis also occurs in the mitochondria). The process involves a series of reactions catalyzed by fatty acid synthase (FAS) complexes that provoke the condensation of a malonyl-[acp] and an acyl-[acyl-carrier protein] (see fatty acid elongation--saturated). In animals the last [acp]-bound intermediate appears to be palmitoyl-[acp], and elongation to stearate proceeds via CoA-bound intermediates in the ER (see stearate biosynthesis I (animals)). In bacteria and plants elongation to stearate appears to continue via [acp]-bound intermediates, and stearoyl-[acp] has been detected in many species [PMID 4831331]. At least in plants, the elongation from palmitoyl-[acp] to stearoyl-[acp] is catalyzed by a dedicated β-ketoacyl-[acp] synthase, encoded by KASII (The enzyme involved in de novo fatty acid synthesis system up to palmitoyl-[acp] is encoded by AT5G46290.3) [PMID 4153356, 11337402]. Strearoyl-[acp] can be hydrolyzed by acyl-ACP thioesterase enzymes [PMID 7734968]. However, before the fatty acids can be exported out of the chloroplast they must be activated to fatty acyl-CoAs by an outer envelope AT1G77590 activity. Once activated, they are exported to the endoplasmic reticulum [PMID 14973169]. A more common route involves desaturation of stearate to oleate. Plants contain acyl-ACP desaturase enzymes, which introduce a double bond in the 9 position of stearoyl-[acp] to generate oleoyl-[acp] (see oleate biosynthesis I (plants)). Stearate is the only fatty acid that is desaturated in its ACP-bound form. All other desaturation reactions occur only after the fatty acid has been attached to a glycerolipid backbone. In cyanobacteria stearate is also often desaturated to oleate. However, unlike plants, in cyanobacteria this desaturation reaction occurs only after the incorporation of stearate into a lipid. Prior to incorporation into a lipid, the fatty acid is transferred to a coenzyme A molecule, resulting in formation of stearoyl-CoA. Since the activity of the desaturase enzymes is often very high, oleate is often the main product of intraplastidial fatty acid synthesis [PMID 8652653].
